eukaryotic sulfide quinone oxidoreductase
EC 1.8.5.8
Class: Oxidoreductases > Acting on a sulfur group of donors > With a quinone or similar compound as acceptor
Systematic name: sulfide:glutathione,quinone oxidoreductase
Also called: SQR; SQOR; SQRDL (gene name)

[Reaction]
- hydrogen sulfide + glutathione + a quinone = S-sulfanylglutathione + a quinol

[Reactions in KEGG]
- Hydrogen sulfide + Glutathione + Quinone <=> S-Sulfanylglutathione + Hydroquinone (R11929)

[Substrates]
- hydrogen sulfide; glutathione; quinone

[Products]
- S-sulfanylglutathione; quinol

[Pathways]
- Sulfur metabolism (map00920)
- Metabolic pathways (map01100)
- Microbial metabolism in diverse environments (map01120)

[Comment]
- Contains FAD. This eukaryotic enzyme, located at the inner mitochondrial membrane, catalyses the first step in the metabolism of sulfide. While both sulfite and glutathione have been shown to act as sulfane sulfur acceptors in vitro, it is thought that the latter acts as the main acceptor in vivo. The electrons are transferred via FAD and quinones to the electron transfer chain. Unlike the bacterial homolog (EC 1.8.5.4, bacterial sulfide:quinone reductase), which repeats the catalytic cycle without releasing the product, producing a polysulfide, the eukaryotic enzyme transfers the persulfide to an acceptor at the end of each catalytic cycle.

[Orthologs]
- eukaryotic sulfide quinone oxidoreductase (SQOR, K22470): human SQOR

[History]
- EC 1.8.5.8 created 2017

[References]
- Vande Weghe JG and Ow DW. A fission yeast gene for mitochondrial sulfide oxidation. J Biol Chem 274:13250-7 (1999) PMID:10224084
- Hildebrandt TM and Grieshaber MK. Three enzymatic activities catalyze the oxidation of sulfide to thiosulfate in mammalian and invertebrate mitochondria. FEBS J 275:3352-61 (2008) PMID:18494801
- Jackson MR et al. Human sulfide:quinone oxidoreductase catalyzes the first step in hydrogen sulfide metabolism and produces a sulfane sulfur metabolite. Biochemistry 51:6804-15 (2012) PMID:22852582
- Libiad M et al. Organization of the human mitochondrial hydrogen sulfide oxidation pathway. J Biol Chem 289:30901-10 (2014) PMID:25225291
